Compound: UDP-apiose
KEGG compound C01623
Also called: UDP-D-apiose; UDP-alpha-D-apiose

Properties
* Formula: C14H22N2O16P2
* Exact mass: 536.0445
* Mol weight: 536.28

Reactions
* UDP-glucuronate <=> UDP-apiose + CO2 (R01386)
* UDP-apiose + Apigenin 7-O-beta-D-glucoside <=> UDP + Apigenin 7-O-[beta-D-apiosyl-(1->2)-beta-D-glucoside] (R04526, EC 2.4.2.25)
* Quillaic acid 3-O-beta-D-xylosyl-1,3-(beta-D-galactosyl-1,2)-beta-D-glucuronide-28-O-beta-D-xylosyl-1,4-alpha-L-rhamnosyl-1,2-beta-D-fucoside + UDP-apiose <=> Quillaic acid 3-O-beta-D-xylosyl-1,3-(beta-D-galactosyl-1,2)-beta-D-glucuronide-28-O-beta-D-apiosyl-1,3-beta-D-xylosyl-1,4-alpha-L-rhamnosyl-1,2-beta-D-fucoside + UDP (R13162, EC 2.4.2.-)
* Quillaic acid 3-O-alpha-L-rhamnosyl-1,3-(beta-D-galactosyl-1,2)-beta-D-glucuronide-28-O-beta-D-xylosyl-1,4-alpha-L-rhamnosyl-1,2-beta-D-fucoside + UDP-apiose <=> Quillaic acid 3-O-alpha-L-rhamnosyl-1,3-(beta-D-galactosyl-1,2)-beta-D-glucuronide-28-O-beta-D-apiosyl-1,3-beta-D-xylosyl-1,4-alpha-L-rhamnosyl-1,2-beta-D-fucoside + UDP (R13163, EC 2.4.2.-)

Pathways
* Amino sugar and nucleotide sugar metabolism (map00520)
* Metabolic pathways (map01100)
* Biosynthesis of nucleotide sugars (map01250)

Classification
* Nucleotide sugars [br08020.html] > Monosaccharides vs nucleotides

Cross-references
* PubChem: 4774
* ChEBI: 73886
* J-GLOBAL: J1.489.570A
